Organism: Homo sapiens
Source: CellTypist, cell subtype

Members (11):
- ANKRD34B, CAP2, CD1C, CLEC10A, FCER1A, FOXH1, GPX1, KIAA0087, RGS1, TRBV10-2, TRBV11-3

Category: DC